MNXR119509: reaction in the MetaNetX namespace

Reaction: 4-sulfoacetophenone (MNXM147837) = 3-(4-sulfophenyl)butanoate (MNXM148642)
Not balanced or not checked.
Compounds:
- 4-sulfoacetophenone (MNXM147837; metacycM:CPD-16866), C8H7O4S, charge -1, SMILES CC(=O)C1=CC=C(S(=O)(=O)[O-])C=C1
- 3-(4-sulfophenyl)butanoate (MNXM148642; metacycM:CPD-16865), C10H10O5S, charge -2, SMILES CC(CC(=O)[O-])C1=CC=C(S(=O)(=O)[O-])C=C1

The same reaction in each source database:
- MetaCyc RXN-15636: 3-(4-sulfophenyl)butanoate => 4-sulfoacetophenone
- ModelSEED rxn46680: 3-(4-sulfophenyl)butanoate = 4-acetylbenzenesulfonate
